LSC1 (SGD:S000005668)
GO-CAM causal activity model. Organism: Saccharomyces cerevisiae S288C.

Annotated activities:
- LSC1 acts in tricarboxylic acid cycle [PMID 9175438]
- LSC1 acts in succinyl-CoA metabolic process [PMID 9874242]
Other statements:
- LSC1 (contributes to succinate-CoA ligase (ADP-forming) activity) [PMID 9874242]
- LSC1 (located in mitochondrial nucleoid) [PMID 15692048]
- LSC1 (located in mitochondrion) [PMID 9874242]
- succinate-CoA ligase (ADP-forming) activity